Type: protein
Organism: Homo sapiens

Curated causal relations that act on it:
1. FYN (Tyrosine-protein kinase Fyn) down-regulates the activity of [this protein] by phosphorylation at Tyr915 (Y-->K).
  Evidence (PMID 19816407): Synapse formation by [this protein] was inhibited by phosphorylation of tyrosine 912 within the membrane-proximal catalytic domain of [this protein] by Fyn. This tyrosine phosphorylation reduced phosphatase activity of [this protein]

Regulated entity: PTPRT
Identifier: O14522
Protein name: Receptor-type tyrosine-protein phosphatase T